MNXR165796: flavonoid 3'-monooxygenase

Reaction: reduced [NADPH--hemoprotein reductase] + O2 + a 3'-unsubstituted flavone = oxidized [NADPH--hemoprotein reductase] + a 3'-hydroxyflavone + H2O
Not balanced or not checked.
Compounds:
- reduced [NADPH--hemoprotein reductase] (MNXM1090405; rheaG:11964)
- O2 (MNXM735438; chebi:15379), O2, charge 0, SMILES O=O
- a 3'-unsubstituted flavone (MNXM742223; chebi:138726), C15HO2*9, charge 0, SMILES [*]C1=CC([*])=C([*])C([*])=C1C1=C([*])C(=O)C2=C(O1)C([*])=C([*])C([*])=C2[*]
- oxidized [NADPH--hemoprotein reductase] (MNXM1090406; rheaG:11965)
- a 3'-hydroxyflavone (MNXM728438; chebi:27741), C15HO3*9, charge 0, SMILES [*]C1=C([*])C(O)=C([*])C(C2=C([*])C(=O)C3=C(O2)C([*])=C([*])C([*])=C3[*])=C1[*]
- H2O (WATER; mnx:WATER), H2O, charge 0, SMILES [H]O[H]
EC numbers: 1.14.14.82 (flavonoid 3'-monooxygenase)

The same reaction in each source database:
- Rhea 16337: a 3'-unsubstituted flavone + reduced [NADPH--hemoprotein reductase] + O2 = a 3'-hydroxyflavone + oxidized [NADPH--hemoprotein reductase] + H2O + H(+)
